6 reactions in ModelSEED biochemistry, ordered through shared intermediates.

1. dopamine:oxygen oxidoreductase (rxn13968): O2 + 2 Dopamine => 2 H2O + 2 Dopamine quinone. EC 1.10.3.-
2. R08833 (rxn15812): Dopamine quinone => H+ + 5,6-Indolinediol
3. R08834 (rxn15813): H+ + Betalamic acid + 5,6-Indolinediol <=> H2O + 2-Descarboxy-betanidin
4. RXN-8623.c (rxn25041): O2 + 2 H+ + Dopamine => 2 H2O + Dopamine quinone. EC 1.10.3.-
5. unnamed reaction (rxn45660): Dopamine quinone + Donor-H2 <=> H+ + 5,6-Indolinediol + Acceptor
6. unnamed reaction (rxn41209): H+ + Betalamic acid + 5,6-Indolinediol + Acceptor <=> H2O + 2-Descarboxy-betanidin + Donor-H2

These steps belong to the MetaCyc pathway betacyanin biosynthesis (via dopamine).
Classes: Betalaine Alkaloid Biosynthesis; Alkaloid Biosynthesis; Nitrogen-Containing Secondary Compound Biosynthesis; Secondary Metabolite Biosynthesis
Contained in: superpathway of betalain biosynthesis